Data on one enzyme class from the literature (BRENDA)
Natural substrates and products in Cerrena unicolor: (2E,6E)-farnesyl diphosphate + H2O -> (+)-delta-cadinol + diphosphate [Wang 2023]
Natural substrates and products in Coniophora puteana: (2E,6E)-farnesyl diphosphate + H2O -> (+)-delta-cadinol + diphosphate [Wang 2023]
Natural substrates and products in Clitopilus pseudopinsitus: (2E,6E)-farnesyl diphosphate + H2O -> (+)-delta-cadinol + diphosphate [Wang 2023]
Natural substrates and products in Cyclocybe aegerita: (2E,6E)-farnesyl diphosphate + H2O -> (+)-delta-cadinol + diphosphate [Wang 2023]
Natural substrates and products in Boreostereum vibrans: (2E,6E)-farnesyl diphosphate + H2O -> (+)-delta-cadinol + diphosphate [Wang 2023]
Natural substrates and products in Coniophora puteana RWD-64-598: (2E,6E)-farnesyl diphosphate + H2O -> (+)-delta-cadinol + diphosphate [Wang 2023]

Enzyme: EC 4.2.3.212: (+)-delta-cadinol synthase.
Protein in Cerrena unicolor: studied in [Wang 2023]
Names used in Cerrena unicolor: (+)-delta-cadinol synthase [Wang 2023]; Cun0716 (isoform) [Wang 2023]; Cun7050 (isoform) [Wang 2023]
Protein in Coniophora puteana: Copu9 (A0A5M3MXY8), Copu5 (A0A5M3MX24) (Copu9 (A0A5M3MXY8): isoform Copu9; Copu5 (A0A5M3MX24): isoform Copu5) [Wang 2023]
Names used in Coniophora puteana: (+)-delta-cadinol synthase [Wang 2023]; Copu5 (isoform) [Wang 2023]; Copu9 (isoform) [Wang 2023]
Protein in Clitopilus pseudopinsitus: A0A4P2VG85 [Wang 2023]
Names used in Clitopilus pseudopinsitus: (+)-delta-cadinol synthase [Wang 2023]; STS3 [Wang 2023]
Protein in Cyclocybe aegerita: Agr3 (A0A5Q0QU70) [Wang 2023]
Names used in Cyclocybe aegerita: (+)-delta-cadinol synthase [Wang 2023]; Agr3 [Wang 2023]
Protein in Boreostereum vibrans: BvCS (A0A3G1HQN7) [Wang 2023]
Names used in Boreostereum vibrans: (+)-delta-cadinol synthase [Wang 2023]
Protein in Coniophora puteana RWD-64-598: Copu9 (A0A5M3MXY8), Copu5 (A0A5M3MX24) (Copu9 (A0A5M3MXY8): isoform Copu9; Copu5 (A0A5M3MX24): isoform Copu5) [Wang 2023]

References:
[Wang 2023] Wang, S.; Chen, R.; Yuan, L.; Zhang, C.; Liang, D.; Qiao, J. Molecular and functional analyses of characterized sesquiterpene synthases in mushroom-forming fungi (2023), J. Fungi (Basel), 9, 1017.